Organism: Homo sapiens
Source: DIANA-TarBase

Experimentally supported targets (164):
AAR2, ACVRL1, ADIPOR1, AHNAK, AKAP12, AKT3, ANAPC5, ANGEL1, ARHGAP24, ATAD3B, ATF1, ATOSB, ATP1A1, BABAM2, BAZ2A, BCLAF1, BIRC6, BLOC1S5-TXNDC5, CALD1, CALM1, CAV1, CCNL2, CDCA8, CHD1, CISD3,
CLIP2, CMTM6, CNIH4, COPA, CREB1, CREBBP, CRIM1, CTBP1, CTTNBP2NL, DCTN1, DDAH1, DDX17, DDX51, DIP2B, DOCK4, DST, ECE1, EFEMP1, EID1, EIF4G1, ELK4, EXTL3, FAM234A, FARP1, FBXO32,
FNIP1, FNTA, FOXJ3, FZD4, GNB1, H2AX, HECTD4, HIPK3, HIVEP1, HOMER3, HP1BP3, HPS6, HSPG2, IL21R, IL6ST, INTS3, IPO5, IRGQ, KLHL22, LAMP2, LCOR, LPIN2, MAP1B, MAP4K4, MCL1,
MEPCE, MKI67, MSN, MTUS1, NBR1, NCOA3, NECTIN1, NOVA2, NR2F1, NT5DC2, NUP153, PABPC1, PCBP1, PDE2A, PDIA4, PHC2, PHF3, PIGS, PIK3C2B, PIK3CD, PITPNM2, PLXND1, POLR3A, PPP1R10, PPP2R5D,
PPP4R3A, PRCC, PROCR, PRPF19, PTPRF, PUS7, QRICH1, RBL1, RLIM, RMND5A, RNF111, RNF13, RP11-171N4.2, RPA1, RPL34, RPS12, S100A10, SASH1, SCAF11, SCAF4, SEC14L1, SEPTIN11, SETBP1, SETD5, SF3B3,
SFPQ, SH2B3, SH2D3C, SH3BP4, SLC23A2, SLC7A5, SMG1, SNRK, SNTB2, SOX4, SPTBN1, SRPK1, SSR1, STT3A, SUGT1, SVIL, SYDE2, SYMPK, TACC1, TCF7L2, TCOF1, TECR, TNFAIP3, TNIP1, TNRC6B,
TOR3A, TRIM44, TULP3, TXLNA, TXNIP, TXNRD1, UBA1, UBQLN2, UBTD2, UHMK1, USP9X, VDAC1, ZBTB38, ZNF770

microRNA: hsa-miR-24-2-5p
